Pathway figure: Urea(lly) Got Me: An Uncommon Etiology of Peripartum Liver Failure
Paper: Urea(lly) Got Me: An Uncommon Etiology of Peripartum Liver Failure. Robert E. Spiller, et al. ACG Case Rep J. 2022 May;9(5):e00780. PMC9126512, F1

Caption: The dysfunctional pathway of CTLN1 is displayed within the urea cycle (abnormal enzyme outlined in red). The mechanism of action for the nitrogen scavenger medication, glycerol phenylbutyrate, can be seen in red. Key results from the amino acid panel are seen, diagnosing CTLN1. CTLN1, citrullinemia type 1.
